Pathway: NAD(+) biosynthesis
Organism: Salmonella agona (strain SL483)

Class: Cofactor biosynthesis

Sub-pathway: NAD(+) from deamido-NAD(+) (ammonia route)
Step 1 of 1: NH(3)-dependent NAD(+) synthetase, gene nadE (SeAg_B1861), UniProt B5F7I4, EC 6.3.1.5
  deamido-NAD(+) + NH4(+) + ATP = AMP + diphosphate + NAD(+) + H(+) [RHEA:21188]
  Function: Catalyzes the ATP-dependent amidation of deamido-NAD to form NAD. Uses ammonia as a nitrogen source.
  Evidence for the pathway: by sequence model

Sub-pathway: nicotinate D-ribonucleotide from nicotinate
Step 1 of 1: Nicotinate phosphoribosyltransferase, gene pncB (SeAg_B1014), UniProt B5F1U0, EC 6.3.4.21
  5-phospho-alpha-D-ribose 1-diphosphate + nicotinate + ATP + H2O = nicotinate beta-D-ribonucleotide + ADP + phosphate + diphosphate [RHEA:36163]
  Function: Catalyzes the synthesis of beta-nicotinate D-ribonucleotide from nicotinate and 5-phospho-D-ribose 1-phosphate at the expense of ATP.
  Evidence for the pathway: by sequence model

Sub-pathway: quinolinate from iminoaspartate
Step 1 of 1: Quinolinate synthase, gene nadA (SeAg_B0792), UniProt B5F034, EC 2.5.1.72
  iminosuccinate + dihydroxyacetone phosphate => quinolinate + phosphate + 2 H2O + H(+) [RHEA:25888]
  Cofactors: [4Fe-4S] cluster
  Location: Cytoplasm
  Function: Catalyzes the condensation of iminoaspartate with dihydroxyacetone phosphate to form quinolinate.
  Evidence for the pathway: by sequence model
